lrrtm4l1 (ZFIN:ZDB-GENE-080327-15)
GO-CAM causal activity model. Organism: Danio rerio.

Annotated activities:
- lrrtm4l1 has identical protein binding [direct assay: PMID 19765300]
- lrrtm4l1 has protein binding [physical interaction: PMID 19765300]